Candidate Homo sapiens genes, from OCR of the figure and alias matching: JAK1, TYK2, EBI3

Caption: Components of IL-27 and IL-27 receptor. IL-27 is a heterodimeric cytokine composed of IL-27p28 and EBI3. The IL-27 receptor is a heterodimeric cell surface receptor composed of IL-27Rα and gp130. IL-27 signaling occurs primarily through a JAK/STAT pathway, which varies depending on immune cell types. IL-27 also signals through MAPK pathways.
Paper: Interleukin-27 and Its Diverse Effects on Bacterial Infections. Yugo Morita, et al. Front Immunol. 2021;12:678515. PMC8165262, F1
Pathway figure: Interleukin-27 and Its Diverse Effects on Bacterial Infections
